Pathway figure: Integrated volatile metabolomic and transcriptomic analysis provides insights into the regulation of floral scents between two contrasting varieties of Lonicera japonica
Paper: Integrated volatile metabolomic and transcriptomic analysis provides insights into the regulation of floral scents between two contrasting varieties of Lonicera japonica. Jianjun Li, et al. Front Plant Sci. 2022;13:989036. PMC9510994, F8
Candidate Homo sapiens genes, from OCR of the figure and alias matching: TES, KLHL27, HMGCR, MVK

Caption: Schematic presentation of terpenoid biosynthetic pathway in LJFs of ‘Yujin2’ compared to ‘Fengjin1’. The upregulated, downregulated, mix-regulated, and unchanged genes (bold fonts) and metabolites (small circles) in ‘Yujin2’ are represented in red, blue, yellow, and gray, respectively. The scale bars adjacent to the name of genes or metabolites are picked from the heatmaps for the transcriptome () and metabolome (). The first three and the latter three squares of a bar represent the normalized abundance values of DEGs or DAVs from ‘Yujin2’ and ‘Fengjin1’, respectively. Red and blue colors reflect high and low expression levels, respectively. The asterisk followed by the gene name indicate that the gene expression was validated by qRT-PCR. The solid line, dashed line, and dotted line indicate a single-step reaction, a multi-step reaction, and the movement of substances, respectively. 3β-HSDD, plant 3β-hydroxysteroid-4α-carboxylate 3-dehydrogenase; Acetyl-CoA, acetoacetyl-CoA; AFS1, alpha-farnesene synthase; CAS1, cycloartenol synthase; DMAPP, dimethylallyl pyrophosphate; DXP, 1-deoxy-d-xylulose 5-phosphate; DXR, DXP reductoisomerase; DXS, DXP synthase; FPP, farnesyl diphosphate; FPS, farnesyl diphosphate synthase; GA-3P, D-glyceraldehyde 3-phosphate; GGPP, geranylgeranyl diphosphate (C20); GGPPS, GGPP synthase; GPP, geranyl diphosphate; GPS, geranyl diphosphate synthase; HMG-CoA, 3-hydroxy-3-methylglutaryl-CoA; HMGR, HMG-CoA reductase; HMGS, HMG-CoA synthase; IDI, IPP isomerase; IPP, isopentenyl diphosphate; LUS, lupeol synthase; MEP, methylerythritol phosphate; MVA, mevalonic acid; MVK, mevalonate kinase; SMO1, plant 4,4-dimethylsterol C-4alpha-methyl-monooxygenase; SMT1, sterol 24-C-methyltransferase; SQE1, squalene monooxygenase; TPS, alpha-terpineol synthase.
